Reaction catalysed:
- (2R,3S)-3-methylmalate + NAD(+) = 2-oxobutanoate + CO2 + NADH
Rhea reactions: (2R,3S)-3-methylmalate + NAD(+) = 2-oxobutanoate + CO2 + NADH (RHEA:32715)
Cofactors recorded on its proteins: Mg(2+) (1), Mn(2+) (1)
Pathways recorded on its proteins:
- Amino-acid biosynthesis; L-leucine biosynthesis; L-leucine from 3-methyl-2-oxobutanoate (1)
- Amino-acid biosynthesis; L-isoleucine biosynthesis; 2-oxobutanoate from pyruvate (1)

Swiss-Prot proteins (1 in 1 organisms):
- Methanocaldococcus jannaschii (strain ATCC 43067 / DSM 2661 / JAL-1 / JCM 10045 / NBRC 100440) (Methanococcus jannaschii): leuB (Q58130)

This is EC 1.1.1.n5, 3-methylmalate dehydrogenase.
Class: Oxidoreductases (EC 1.-.-.-) > Acting on the CH-OH group of donors (EC 1.1.-.-) > With NAD(+) or NADP(+) as acceptor (EC 1.1.1.-)
Comments:
- The enzyme from Methanocaldococcus jannaschii also catalyzes the reaction of EC 1.1.1.85 and EC 1.1.1.83.
